EC 1.4.3.4: monoamine oxidase (BRENDA) (part 1 of 32)
Synonyms: adrenaline oxidase, amine-oxygen oxidoreductase, C-MAO, epinephrine oxidase, MAO, MAO A, MAO B, MAO type B, MAO-A, MAO-B, MAO-N, MAO-N-D5, MAOA, MAOB, monoamine oxidase, monoamine oxidase A, monoamine oxidase B, monoamine oxidase type B, monoamine oxidase-A, monoamine oxidase-B, monoamine oxidaseA, monoamine oxidases A, monoamine oxidases B, monoamine-oxidase-A, monoamine: O2-oxidoreductase, deaminating, monoamine: O2-oxidoreductase: deaminating, monoamine: O2-oxidoreductase; deaminated, monoamine:O2 oxidoreductase (deaminating), monoamine:O2 oxidoreductase, deaminating, monoamine:O2-oxidoreductase deaminating, monoaminoxidase B, More, semicarbazide-sensitive amine oxidase, serotonin deaminase, SSAO, tyraminase, tyramine oxidase, zMAO
BRENDA pathways: histidine metabolism; serotonin metabolism; threonine metabolism; tryptophan metabolism
KEGG pathways: Arginine and proline metabolism; Biosynthesis of secondary metabolites; Drug metabolism - cytochrome P450; Glycine, serine and threonine metabolism; Histidine metabolism; Isoquinoline alkaloid biosynthesis; Phenylalanine metabolism; Tryptophan metabolism; Tyrosine metabolism
MetaCyc pathways: L-phenylalanine degradation IV (mammalian, via side chain); L-threonine degradation III (to methylglyoxal); L-tryptophan degradation VI (via tryptamine); L-tryptophan degradation X (mammalian, via tryptamine); aromatic biogenic amine degradation (bacteria); dopamine degradation; histamine degradation; melatonin degradation II; noradrenaline and adrenaline degradation; phenylethanol biosynthesis; phenylethylamine degradation I; putrescine degradation III; salidroside biosynthesis; serotonin degradation

Protein:
- Bos taurus, Sus scrofa, Homo sapiens, Rattus norvegicus, Aspergillus niger, Macaca fuscata, Oryctolagus cuniculus, Mus musculus, Papio hamadryas, Equus caballus, Ovis aries, Callithrix jacchus, Cebus albifrons, Colobus guereza, Gorilla gorilla, Hylobates lar, Macaca arctoides, Macaca assamensis, Macaca brunnescens, Macaca cyclopis, Macaca fascicularis, Macaca hecki, Macaca maura, Macaca mulatta, Macaca nemestrina, Macaca nigra, Macaca ochreata, Macaca radiata, Macaca silenus, Macaca sinica, Macaca sylvanus, Macaca thibetana, Macaca tonkeana, Mandrillus sphinx, Miopithecus talapoin, Pongo pygmaeus, Saguinus oedipus, Saimiri sciureus, Trachypithecus francoisi, Lontra canadensis, Papio sp., Camelus bactrianus, Capra hircus, Papio anubis, Cyprinus carpio, Todarodes pacificus, Danio rerio, Narcissus tazetta, Pelophylax ridibundus, Rana temporaria, Coregonus lavaretus ludoga, Pusa hispida ladogensis, Acipenser gueldenstaedtii, Acipenser persicus, Acipenser stellatus, Huso huso [Erwin 1967, Tipton 1968, Powell 1991, Newton-Vinson 2000, Nandigama 2001, Balsa 1991, Ramsay 1991a, Oreland 1971, Veryovkina 1972, Tipton 1971, Tipton 1973, Suzuki 1972, Houslay 1974, Akopyan 1972, Norstrand 1973, Dennick 1977, Pearce 1983, Stadt 1982, Weyler 1985, McCauley 1978, Inagaki 1986, Pohl 1983, Balsa 1989, Dugal 1977, Youdim 1987]
- further papers [Ramsay 1991b, Husain 1982, Lindström 1974, Weyler 1981, Roth 1980, Salach 1979, Minamiura 1978, Gottowik 1993, Kuttab 1994, Hirashiki 1995, Zhou 1995, Hiro 1996, Sablin 1998, Ma 2004a, Herraiz 2005, Ramsay 2002, Edmondson 2004, Ucar 2002, Ramonet 2003, Geha 2002, Markoglou 2004, Egashira 2003, Guimaraes 2003, Nakagawasai 2004, Dittmann 2004]
- further papers [Binda 2003, Ucar 2005, Petrovic 2005, Rimoldi 2005, Vlok 2006, Hubalek 2005, Ou 2006, Carpene 2006, Kumar 2008, van den Berg 2007, Ogunrombi 2008, Ke 2008, Dunkel 2008, Savitha 2007, Arrojo 2007, Coatrieux 2007, Hong 2008, Basu 2007, Akkermann 2008, Ogunrombi 2007, MacKenzie 2008a, Carpene 2007, Prevot 2007, Carpene 2008, Al-Wabel 2008]
- further papers [Culpepper 2008, Prins 2009, Zhao 2009, Petzer 2009, Real 2009, Saidemberg 2009, Ravikumar 2010, Shen 2010, Jia 2010, Alcaro 2010, Manley-King 2009, Goekhan-Kelekci 2009, Strydom 2010, Luehr 2010, Chimenti 2010a, Chimenti 2010b, Sugimoto 2010, Yagodina 2009, Ke 2009, Maccioni 2010, Herraiz 2010, BRENDA reference 712076, Goren 2010, Chimenti 2009a, Chimenti 2009b]
- further papers [Pisani 2009, Dreiseitel 2009, Arslan 2010, Wang 2011, Cui 2013, Aldeco 2011, Milczek 2011, Yagodina 2010, Basova 2011, Basova 2013a, Pisani 2013, Sergutina 2016, Yagodina 2013b, Ramesh 2014, Rios-Solis 2015, Chaudhuri 2013]
- American mink, several isozymes; Neogale vison [Iagodina 2008]
- European lamprey; Lampetra fluviatilis [Yagodina 2013a]
- Korean individuals; Homo sapiens [Yoo 2009]
- MAO A and MAO B are encoded by separate genes; Bos taurus, Mus musculus, Rattus norvegicus [Edmondson 2009]
- MAO-A; Rattus norvegicus, Rattus norvegicus MAO-A [Ma 2002]
- MAO-A and MAO-B are encoded by separate genes; Homo sapiens [Edmondson 2009]
- Wistar rats, several isozymes; Rattus norvegicus [Iagodina 2008]
- baboon; Papio sp. [Saba 2009]
- chum salmon; Oncorhynchus keta [Basova 2015]
- cultivar Miechikara; Avena sativa [Zhang 2012]
- female scrapie-infected hamsters; Mesocricetus auratus [Adjou 2008]
- isozyme MAO-B; Homo sapiens [Hu 2010]
- male children; Homo sapiens [van der Vegt 2009]
- of Turku strain; Danio rerio, Danio rerio Turku [Sallinen 2009]
- pregnant Sprague-Dawley; Rattus norvegicus [Franke 2007]
- skipjack tuna; Katsuwonus pelamis [Basova 2013b]
- two amine oxidases isolated: the first one corresponds to the copper-dependent enzyme, the second one is an evolutionary prototype form of MAO-A and B; Aspergillus niger [Schilling 1995]
- white leghorn; Gallus gallus [Nicotra 2002]
- wild-type FVB/N and Tg-CYP2D6 mice; Mus musculus [Shen 2010]
- mao (Q6NSN2); Danio rerio [Anichtchik 2006, Senatori 2009]
- Maoa (P21396); Rattus norvegicus [Ma 2004b, Dar 2005, Palaska 2008, Hewton 2007, Wang 2009b, Shi 2010]
- Maoa (P21396) (expressed in Pichia pastoris strain KM71); Rattus norvegicus [Wang 2007]
- Maoa (P21396) (male Sprague-Dawley); Rattus norvegicus [Halberstadt 2008]

References:
[Schilling 1995] Schilling, B.; Lerch, K. Amine oxidases from Aspergillus niger: identification of a novel flavin-dependent enzyme (1995), Biochim. Biophys. Acta, 1243, 529-537.
[Erwin 1967] Erwin, V.G.; Hellerman, L. Mitochondrial monoamine oxidase. I. Purification and characterization of the bovine kidney enzyme (1967), J. Biol. Chem., 242, 4230-4238.
[Tipton 1968] Tipton, K.F. The prosthetic groups of pig brain mitochondrial monoamine oxidase (1968), Biochim. Biophys. Acta, 159, 451-459.
[Powell 1991] Powell, J.F. Molecular biological studies of monoamine oxidase: structure and function (1991), Biochem. Soc. Trans., 19, 199-201.
[Newton-Vinson 2000] Newton-Vinson, P.; Hubalek, F.; Edmondson, D.E. High-level expression of human liver monoamine oxidase B in Pichia pastoris (2000), Protein Expr. Purif., 20, 334-345.
[Nandigama 2001] Nandigama, R.K.; Miller, J.R.; Edmondson, D.E. Loss of serotonin oxidation as a component of the altered substrate specificity in the Y444F mutant of recombinant human liver MAO A (2001), Biochemistry, 40, 14839-14846.
[Balsa 1991] Balsa, D.; Fernandez-Alverez, E.; Tipton, K.F.; Unzeta, M. Monoamine oxidase inhibitory potencies and selectivities of 2-[N-(2-propynyl)-aminomethyl]-1-methyl indole derivatives (1991), Biochem. Soc. Trans., 19, 215-218.
[Ramsay 1991a] Ramsay, R.R.; Singer, T.P. The kinetic mechanisms of monoamine oxidases A and B (1991), Biochem. Soc. Trans., 19, 219-223.
[Ma 2002] Ma, J.; Ito, A. Tyrosine residues near the FAD binding site are critical for FAD binding and for the maintenance of the stable and active conformation of rat monoamine oxidase A (2002), J. Biochem., 131, 107-111.
[Oreland 1971] Oreland, L. Purification and properties of pig liver mitochondrial monoamine oxidase (1971), Arch. Biochem. Biophys., 146, 410-412.
[Veryovkina 1972] Veryovkina, L.V.; Samed, M.M.A.; Gorkin, V.Z. Mitochondrial monoamine oxidase of rat liver: reversible qualitative alterations in catalytic properties (1972), Biochim. Biophys. Acta, 258, 56-70.
[Tipton 1971] Tipton, K.F.; Spires, I.P.C. The kinetics of phenethylhydrazine oxidation by monoamine oxidase (1971), Biochem. J., 125, 521-524.
[Tipton 1973] Tipton, M.F.; Houslay, M.D.; Garrett, N.J. Rapid screening assay for revertants derived from MSV-transformed cells (1973), Nature, 246, 213-214.
[Suzuki 1972] Suzuki, H.; Ogura, Y.; Yamada, H. Kinetic studies on the amine oxidase reaction (1972), J. Biochem., 72, 703-712.
[Houslay 1974] Houslay, M.D.; Tipton, K.F. A kinetic evaluation of monoamine oxidase activity in rat liver mitochondrial outer membranes (1974), Biochem. J., 139, 645-652.
[Akopyan 1972] Akopyan, Z.I.; Kulygina, A.A.; Terzeman, I.I.; Gorkin, V.Z. Induced appearance of adenylate-deaminating activity in highly purified bovine liver mitochondrial monoamine oxidase (1972), Biochim. Biophys. Acta, 289, 44-56.
[Norstrand 1973] Norstrand, I.F.; Glantz, M.D. Purification and properties of human liver monoamine oxidase (1973), Arch. Biochem. Biophys., 158, 1-11.
[Dennick 1977] Dennick, R.G.; Mayer, R.J. Purification and immunochemical characterization of monoamine oxidase from rat and human liver (1977), Biochem. J., 161, 167-174.
[Pearce 1983] Pearce, L.B.; Roth, J.A. Human brain monoamine oxidase: solubilization and kinetics of inhibition by octylglucoside (1983), Arch. Biochem. Biophys., 224, 464-472.
[Stadt 1982] Stadt, M.A.; Banks, P.A.; Kobes, R.D. Purification of rat liver monoamine oxidase by octyl glucoside extraction and reconstitution (1982), Arch. Biochem. Biophys., 214, 223-230.
[Weyler 1985] Weyler, W.; Salach, J.I. Purification and properties of mitochondrial monoamine oxidase type A from human placenta (1985), J. Biol. Chem., 260, 13199-13207.
[McCauley 1978] McCauley, R. Properties of a monoamine oxidase from rat liver mitochondrial outer membranes (1978), Arch. Biochem. Biophys., 189, 8-13.
[Inagaki 1986] Inagaki, T.; Rao, N.A.; Yagi, K. Modulation by phospholipids of the activity of monoamine oxidase purified from pig liver (1986), J. Biochem., 100, 597-603.
[Pohl 1983] Pohl, B.; Schmidt, W. Comparative studies of purified and reconstituted monoamine oxidase from bovine liver mitochondria (1983), Biochim. Biophys. Acta, 731, 338-345.
[Balsa 1989] Balsa, M.D.; Gomez, N.; Unzeta, M. Characterization of monoamine oxidase activity present in human granulocytes and lymphocytes (1989), Biochim. Biophys. Acta, 992, 140-144.
[Dugal 1977] Dugal, B.S. Localization, purification and substrate specificity of monoamine oxidase (1977), Biochim. Biophys. Acta, 480, 56-69.
[Youdim 1987] Youdim, M.B.H.; Tenne, M. Assay and purification of liver monoamine oxidase (1987), Methods Enzymol., 142, 617-627.
[Ramsay 1991b] Ramsay, R.R. Kinetic mechanism of monoamine oxidase A (1991), Biochemistry, 30, 4624-4629.
[Husain 1982] Husain, M.; Edmondson, D.E.; Singer, T.P. Kinetic studies on the catalytic mechanism of liver monoamine oxidase (1982), Biochemistry, 21, 595-600.
[Lindström 1974] Lindström, A.; Olsson, B.; Petterson, G.; Szymanska, J. Kinetics of the interaction between pig-plasma benzylamine oxidase and various monoamines (1974), Eur. J. Biochem., 47, 99-105.
[Weyler 1981] Weyler, W.; Salach, J.I. Iron content and spectral properties of highly purified bovine liver monoamine oxidase (1981), Arch. Biochem. Biophys., 212, 147-153.
[Roth 1980] Roth, J.A.; Eddy, B.J. Kinetic properties of membrane-bound and Triton X-100-solubilized human brain monoamine oxidase (1980), Arch. Biochem. Biophys., 205, 260-266.
[Salach 1979] Salach, J.I. Monoamine oxidase from beef liver mitochondria: simplified isolation procedure, properties, and determination of its cysteinyl flavin content (1979), Arch. Biochem. Biophys., 192, 128-137.
[Minamiura 1978] Minamiura, N.; Yasunobu, K.T. Bovine liver monoamine oxidase. A modified purification procedure and preliminary evidence for two subunits and one FAD (1978), Arch. Biochem. Biophys., 189, 481-489.
[Gottowik 1993] Gottowik, J.; Cesura, A.M.; Malherbe, P.; Lang, G.; Da Prada, M. Characterization of wild-type and mutant forms of human monoamine oxidase A and B expressed in a mammalian cell line (1993), FEBS Lett., 317, 152-156.
[Kuttab 1994] Kuttab, S.; Kalgutkar, A.; Castagnoli, N.Jr. Mechanistic studies on the monoamine oxidase B catalyzed oxidation of 1,4-disubstituted tetrahydropyridines (1994), Chem. Res. Toxicol., 7, 740-744.
[Hirashiki 1995] Hirashiki, I.; Ogata, F.; Ito, A. Rat monoamine oxidase B expressed in Escherichia coli has a covalently-bound FAD (1995), Biochem. Mol. Biol. Int., 37, 39-44.
[Zhou 1995] Zhou, B.P.; Lewis, D.A.; Kwan, S.W.; Kirksey, T.J.; Abell, C.W. Mutagenesis at a highly conserved tyrosine in monoamine oxidase B affects FAD incorporation and catalytic activity (1995), Biochemistry, 34, 9526-9531.
[Hiro 1996] Hiro, I.; Tsugeno, Y.; Hirashiki, I.; Ogata, F.; Ito, A. Characterization of rat monoamine oxidase A with noncovalently-bound FAD expressed in yeast cells (1996), J. Biochem., 120, 759-765.
[Sablin 1998] Sablin, S.O.; Ramsay, R.R. Monoamine oxidase contains a redox-active disulfide (1998), J. Biol. Chem., 273, 14074-14076.
[Ma 2004a] Ma, J.; Kubota, F.; Yoshimura, M.; Yamashita, E.; Nakagawa, A.; Ito, A.; Tsukihara, T. Crystallization and preliminary crystallographic analysis of rat monoamine oxidase A complexed with clorgyline (2004), Acta Crystallogr. Sect. D, 60, 317-319.
[Herraiz 2005] Herraiz, T.; Chaparro, C. Human monoamine oxidase is inhibited by tobacco smoke: beta-carboline alkaloids act as potent and reversible inhibitors (2005), Biochem. Biophys. Res. Commun., 326, 378-386.
[Ramsay 2002] Ramsay, R.R.; Hunter, D.J. Inhibitors alter the spectrum and redox properties of monoamine oxidase A (2002), Biochim. Biophys. Acta, 1601, 178-184.
[Nicotra 2002] Nicotra, A.; Falasca, L.; Senatori, O.; Devirgiliis, L.C. Monoamine oxidase A and B activities in embryonic chick hepatocytes: differential regulation by retinoic acid (2002), Cell Biochem. Funct., 20, 87-94.
[Edmondson 2004] Edmondson, D.E.; Mattevi, A.; Binda, C.; Li, M.; Hubalek, F. Structure and mechanism of monoamine oxidase (2004), Curr. Med. Chem., 11, 1983-1993.
[Ucar 2002] Ucar, G. Substrate specificities of monoamine oxidase isoforms (2002), FABAD J. Pharm. Sci., 27, 149-156.
[Ramonet 2003] Ramonet, D.; Rodriguez, M.; Saura, J.; Lizcano, J.M.; Romera, M.; Unzeta, M.; Finch, C.; Billett, E.; Mahy, N. Localization of monoamine oxidase A and B and semicarbazide-sensitive amine oxidase in human peripheral tissues (2003), Inflammopharmacology, 11, 111-117.
[Geha 2002] Geha, R.M.; Chen, K.; Wouters, J.; Ooms, F.; Shih, J.C. Analysis of conserved active site residues in monoamine oxidase A and B and their three-dimensional molecular modeling (2002), J. Biol. Chem., 277, 17209-17216.
[Markoglou 2004] Markoglou, N.; Hsuesh, R.; Wainer, I.W. Immobilized enzyme reactors based upon the flavoenzymes monoamine oxidase A and B (2004), J. Chromatogr. B, 804, 295-302.
[Ma 2004b] Ma, J.; Yoshimura, M.; Yamashita, E.; Nakagawa, A.; Ito, A.; Tsukihara, T. Structure of rat monoamine oxidase A and its specific recognitions for substrates and inhibitors (2004), J. Mol. Biol., 338, 103-114.
[Egashira 2003] Egashira, T.; Takayama, F.; Sakai, K. Inhibition by Zn2+ of A-form monoamine oxidase in monkey brain mitochondria (2003), J. Pharm. Sci., 91, 239-245.
[Guimaraes 2003] Guimaraes, J.T.; Vindis, C.; Soares-da-Silva, P.; Parini, A. Differential substrate specificity of monoamine oxidase in the rat heart and renal cortex (2003), Life Sci., 73, 955-967.
[Nakagawasai 2004] Nakagawasai, O.; Arai, Y.; Satoh, S.e.; Satoh, N.; Neda, M.; Hozumi, M.; Oka, R.; Hiraga, H.; Tadano, T. Monoamine oxidase and head-twitch response in mice. Mechanisms of alpha-methylated substrate derivatives (2004), Neurotoxicology, 25, 223-232.
[Dittmann 2004] Dittmann, K.; Riese, U.; Hamburger, M. HPLC-based bioactivity profiling of plant extracts: a kinetic assay for the identification of monoamine oxidase-A inhibitors using human recombinant monoamine oxidase-A (2004), Phytochemistry, 65, 2885-2891.
[Binda 2003] Binda, C.; Li, M.; Hubalek, F.; Restelli, N.; Edmondson, D.E.; Mattevi, A. Insights into the mode of inhibition of human mitochondrial monoamine oxidase B from high-resolution crystal structures (2003), Proc. Natl. Acad. Sci. USA, 100, 9750-9755.
[Ucar 2005] Ucar, G.; Tas, C.; Tuemer, A. Monoamine oxidase inhibitory activities of the scorpion Mesobuthus gibbosus (Buthidae) venom peptides (2005), Toxicon, 45, 43-52.
[Petrovic 2005] Petrovic, N.; Cvijic, G.; Djordjevic, J.; Davidovic, V. The activities of antioxidant enzymes and monoamine oxidase and uncoupling protein 1 content in brown fat of hypo- and hyperthyroid rats (2005), Ann. N. Y. Acad. Sci., 1040, 431-435.
[Rimoldi 2005] Rimoldi, J.M.; Puppali, S.G.; Isin, E.; Bissel, P.; Khalil, A.; Castagnoli, N. A novel and selective monoamine oxidase B substrate (2005), Bioorg. Med. Chem., 13, 5808-5813.
[Vlok 2006] Vlok, N.; Malan, S.F.; Castagnoli, N.; Bergh, J.J.; Petzer, J.P. Inhibition of monoamine oxidase B by analogues of the adenosine A2A receptor antagonist (E)-8-(3-chlorostyryl)caffeine (CSC) (2006), Bioorg. Med. Chem., 14, 3512-3521.
[Hubalek 2005] Hubalek, F.; Binda, C.; Khalil, A.; Li, M.; Mattevi, A.; Castagnoli, N.; Edmondson, D.E. Demonstration of isoleucine 199 as a structural determinant for the selective inhibition of human monoamine oxidase B by specific reversible inhibitors (2005), J. Biol. Chem., 280, 15761-15766.
[Ou 2006] Ou, X.M.; Chen, K.; Shih, J.C. Glucocorticoid and androgen activation of monoamine oxidase A is regulated differently by R1 and Sp1 (2006), J. Biol. Chem., 281, 21512-21525.
[Anichtchik 2006] Anichtchik, O.; Sallinen, V.; Peitsaro, N.; Panula, P. Distinct structure and activity of monoamine oxidase in the brain of zebrafish (Danio rerio) (2006), J. Comp. Neurol., 498, 593-610.
[Dar 2005] Dar, A.; Khan, K.M.; Ateeq, H.S.; Khan, S.; Rahat, S.; Perveen, S.; Supuran, C.T. Inhibition of monoamine oxidase-A activity in rat brain by synthetic hydrazines: structure-activity relationship (SAR) (2005), J. Enzyme Inhib. Med. Chem., 20, 269-274.
[Carpene 2006] Carpene, C.; Daviaud, D.; Boucher, J.; Bour, S.; Visentin, V.; Gres, S.; Duffaut, C.; Fontana, E.; Testar, X.; Saulnier-Blache, J.S.; Valet, P. Short- and long-term insulin-like effects of monoamine oxidases and semicarbazide-sensitive amine oxidase substrates in cultured adipocytes (2006), Metab. Clin. Exp., 55, 1397-1405.
[Palaska 2008] Palaska, E.; Aydin, F.; Ucar, G.; Erol, D. Synthesis and monoamine oxidase inhibitory activities of 1-thiocarbamoyl-3,5-diphenyl-4,5-dihydro-1H-pyrazole derivatives (2008), Arch. Pharm., 341, 209-215.
[Kumar 2008] Kumar, P.; Taha, A.; Sharma, D.; Kale, R.K.; Baquer, N.Z. Effect of dehydroepiandrosterone (DHEA) on monoamine oxidase activity, lipid peroxidation and lipofuscin accumulation in aging rat brain regions (2008), Biogerontology, 9, 235-246.
[van den Berg 2007] van den Berg, D.; Zoellner, K.R.; Ogunrombi, M.O.; Malan, S.F.; TerreBlanche, G.; Castagnoli, N.; Bergh, J.J.; Petzer, J.P. Inhibition of monoamine oxidase B by selected benzimidazole and caffeine analogues (2007), Bioorg. Med. Chem., 15, 3692-3702.
[Ogunrombi 2008] Ogunrombi, M.O.; Malan, S.F.; Terreblanche, G.; Castagnoli, N.; Bergh, J.J.; Petzer, J.P. Structure-activity relationships in the inhibition of monoamine oxidase B by 1-methyl-3-phenylpyrroles (2008), Bioorg. Med. Chem., 16, 2463-2472.
[Ke 2008] Ke, S.; Li, Z.; Qian, X. 1,3,4-Oxadiazole-3(2H)-carboxamide derivatives as potential novel class of monoamine oxidase (MAO) inhibitors: synthesis, evaluation, and role of urea moiety (2008), Bioorg. Med. Chem., 16, 7565-7572.
[Hewton 2007] Hewton, R.; Salem, A.; Irvine, R.J. Potentiation of 3,4-methylenedioxymethamphetamine-induced 5-HT release in the rat substantia nigra by clorgyline, a monoamine oxidase A inhibitor (2007), Clin. Exp. Pharmacol. Physiol., 34, 1051-1057.
[Dunkel 2008] Dunkel, P.; Gelain, A.; Barlocco, D.; Haider, N.; Gyires, K.; Sperlagh, B.; Magyar, K.; Maccioni, E.; Fadda, A.; Matyus, P. Semicarbazide-sensitive amine oxidase/vascular adhesion protein 1: recent developments concerning substrates and inhibitors of a promising therapeutic target (2008), Curr. Med. Chem., 15, 1827-1839.
[Savitha 2007] Savitha, S.; Naveen, B.; Panneerselvam, C. Carnitine and lipoate ameliorates lipofuscin accumulation and monoamine oxidase activity in aged rat heart (2007), Eur. J. Pharmacol., 574, 61-65.
[Arrojo 2007] Arrojo, M.; Baca-Garcia, E.; Perez-Rodriguez, M.M.; Dolengevich-Segal, H.; Navio-Acosta, M.; Rodriguez-Salgado, B.; Saiz-Ruiz, J. Platelet monoamine oxidase activity in obsessive-compulsive disorder (2007), Eur. Psychiatry, 22, 525-529.
[Coatrieux 2007] Coatrieux, C.; Sanson, M.; Negre-Salvayre, A.; Parini, A.; Hannun, Y.; Itohara, S.; Salvayre, R.; Auge, N. MAO-A-induced mitogenic signaling is mediated by reactive oxygen species, MMP-2, and the sphingolipid pathway (2007), Free Radic. Biol. Med., 43, 80-89.
[Hong 2008] Hong, K.W.; Hayasaka, I.; Murayama, Y.; Ito, S.; Inoue-Murayama, M. Comparative analysis of monoamine oxidase intronic polymorphisms in primates (2008), Gene, 418, 9-14.
[Basu 2007] Basu, N.; Scheuhammer, A.M.; Evans, R.D.; OBrien, M.; Chan, H.M. Cholinesterase and monoamine oxidase activity in relation to mercury levels in the cerebral cortex of wild river otters (2007), Hum. Exp. Toxicol., 26, 213-220.
[Akkermann 2008] Akkermann, K.; Paaver, M.; Nordquist, N.; Oreland, L.; Harro, J. Association of 5-HTT gene polymorphism, platelet MAO activity, and drive for thinness in a population-based sample of adolescent girls (2008), Int. J. Eat. Disord., 41, 399-404.
[Wang 2007] Wang, J.; Edmondson, D.E. Do monomeric vs dimeric forms of MAO-A make a difference? A direct comparison of the catalytic properties of rat and human MAO-As (2007), J. Neural Transm., 114, 721-724.
[Ogunrombi 2007] Ogunrombi, M.O.; Malan, S.F.; TerreBlanche, G.; Castagnoli, K.; Castagnoli, N.; Bergh, J.J.; Petzer, J.P. Neurotoxicity studies with the monoamine oxidase B substrate 1-methyl-3-phenyl-3-pyrroline (2007), Life Sci., 81, 458-467.
[MacKenzie 2008a] MacKenzie, E.M.; Grant, S.L.; Baker, G.B.; Wood, P.L. Phenelzine causes an increase in brain ornithine that is prevented by prior monoamine oxidase inhibition (2008), Neurochem. Res., 33, 430-436.
[Carpene 2007] Carpene, C.; Iffiu-Soltesz, Z.; Bour, S.; Prevot, D.; Valet, P. Reduction of fat deposition by combined inhibition of monoamine oxidases and semicarbazide-sensitive amine oxidases in obese Zucker rats (2007), Pharmacol. Res., 56, 522-530.
[Prevot 2007] Prevot, D.; Soltesz, Z.; Abello, V.; Wanecq, E.; Valet, P.; Unzeta, M.; Carpene, C. Prolonged treatment with aminoguanidine strongly inhibits adipocyte semicarbazide-sensitive amine oxidase and slightly reduces fat deposition in obese Zucker rats (2007), Pharmacol. Res., 56, 70-79.
[Carpene 2008] Carpene, C.; Abello, V.; Iffiu-Soltesz, Z.; Mercier, N.; Feve, B.; Valet, P. Limitation of adipose tissue enlargement in rats chronically treated with semicarbazide-sensitive amine oxidase and monoamine oxidase inhibitors (2008), Pharmacol. Res., 57, 426-434.
[Al-Wabel 2008] Al-Wabel, N.A. Comparative activities of semicarbazide-sensitive amine oxidase (SSAO) in five domestic species (2008), Pol. J. Vet. Sci., 11, 63-66.
[Culpepper 2008] Culpepper, L.; Kovalick, L.J. A review of the literature on the selegiline transdermal system: an effective and well-tolerated monoamine oxidase inhibitor for the treatment of depression (2008), Prim. Care Companion J. Clin. Psychiatry, 10, 25-30.
[Franke 2007] Franke, R.M.; Belluzzi, J.D.; Leslie, F.M. Gestational exposure to nicotine and monoamine oxidase inhibitors influences cocaine-induced locomotion in adolescent rats (2007), Psychopharmacology, 195, 117-124.
[Halberstadt 2008] Halberstadt, A.L.; Buell, M.R.; Masten, V.L.; Risbrough, V.B.; Geyer, M.A. Modification of the effects of 5-methoxy-N,N-dimethyltryptamine on exploratory behavior in rats by monoamine oxidase inhibitors (2008), Psychopharmacology, 201, 55-66.
[Prins 2009] Prins, L.H.; Petzer, J.P.; Malan, S.F. Synthesis and in vitro evaluation of pteridine analogues as monoamine oxidase B and nitric oxide synthase inhibitors (2009), Bioorg. Med. Chem., 17, 7523-7530.
[Zhao 2009] Zhao, H.; Flamand, V.; Peehl, D.M. Anti-oncogenic and pro-differentiation effects of clorgyline, a monoamine oxidase A inhibitor, on high grade prostate cancer cells (2009), BMC Med. Genomics, 2, 55.
[Senatori 2009] Senatori, O.; Setini, A.; Scirocco, A.; Nicotra, A. Effect of short-time exposures to nickel and lead on brain monoamine oxidase from Danio rerio and Poecilia reticulata (2009), Environ. Toxicol., 24, 309-313.
[Sallinen 2009] Sallinen, V.; Sundvik, M.; Reenilae, I.; Peitsaro, N.; Khrustalyov, D.; Anichtchik, O.; Toleikyte, G.; Kaslin, J.; Panula, P. Hyperserotonergic phenotype after monoamine oxidase inhibition in larval zebrafish (2009), J. Neurochem., 109, 403-415.
[Adjou 2008] Adjou, K.T.; Dilda, P.; Aumond, P.; Gueddari, S.; Deslys, J.P.; Dormont, D.; Seman, M. Increase of monoamine oxidase-B activity in the brain of scrapie-infected hamsters (2008), Neurochem. Int., 52, 1416-1421.
[Yoo 2009] Yoo, H.J.; Lee, S.K.; Park, M.; Cho, I.H.; Hyun, S.H.; Lee, J.C.; Yang, S.Y.; Kim, S.A. Family- and population-based association studies of monoamine oxidase A and autism spectrum disorders in Korean (2009), Neurosci. Res., 63, 172-176.
[Petzer 2009] Petzer, J.P.; Castagnoli, N.; Schwarzschild, M.A.; Chen, J.F.; Van der Schyf, C.J. Dual-target-directed drugs that block monoamine oxidase B and adenosine A(2A) receptors for Parkinsons disease (2009), Neurotherapeutics, 6, 141-151.
[Wang 2009b] Wang, J.; Edmondson, D.E. High-level expression and purification of rat monoamine oxidase A (MAO A) in Pichia pastoris: comparison with human MAO A (2009), Protein Expr. Purif., 70, 211-217.
[van der Vegt 2009] van der Vegt, E.J.; Oostra, B.A.; Arias-Vasquez, A.; van der Ende, J.; Verhulst, F.C.; Tiemeier, H. High activity of monoamine oxidase A is associated with externalizing behaviour in maltreated and nonmaltreated adoptees (2009), Psychiatr. Genet., 19, 209-211.
[Real 2009] Real, C.; Seif, I.; Adrien, J.; Escourrou, P. Ondansetron and fluoxetine reduce sleep apnea in mice lacking monoamine oxidase A (2009), Respir. Physiol. Neurobiol., 168, 230-238.
[Saba 2009] Saba, W.; Valette, H.; Peyronneau, M.A.; Bramoulle, Y.; Coulon, C.; Curet, O.; George, P.; Dolle, F.; Bottlaender, M. [(11)C]SL25.1188, a new reversible radioligand to study the monoamine oxidase type B with PET: preclinical characterisation in nonhuman primate (2009), Synapse, 64, 61-69.
[Saidemberg 2009] Saidemberg, D.M.; Ferreira, M.A.; Takahashi, T.N.; Gomes, P.C.; Cesar-Tognoli, L.M.; da Silva-Filho, L.C.; Tormena, C.F.; da Silva, G.V.; Palma, M.S. Monoamine oxidase inhibitory activities of indolylalkaloid toxins from the venom of the colonial spider Parawixia bistriata: functional characterization of PwTX-I (2009), Toxicon, 54, 717-724.
[Iagodina 2008] Iagodina, O. Comparative study of catalytic properties of mink and rat liver monoamine oxidase (2008), Zh. Evol. Biokhim. Fiziol., 44, 570-576.
[Ravikumar 2010] Ravikumar, K.; Sridhar, B. Two polymorphs of safinamide, a selective and reversible inhibitor of monoamine oxidase B (2010), Acta Crystallogr. Sect. C, 66, o317-o320.
[Shen 2010] Shen, H.W.; Wu, C.; Jiang, X.L.; Yu, A.M. Effects of monoamine oxidase inhibitor and cytochrome P450 2D6 status on 5-methoxy-N,N-dimethyltryptamine metabolism and pharmacokinetics (2010), Biochem. Pharmacol., 80, 122-128.
[Edmondson 2009] Edmondson, D.E.; Binda, C.; Wang, J.; Upadhyay, A.K.; Mattevi, A. Molecular and mechanistic properties of the membrane-bound mitochondrial monoamine oxidases (2009), Biochemistry, 48, 4220-4230.
[Jia 2010] Jia, Z.; Wei, S.; Zhu, Q. Monoamine oxidase inhibitors: benzylidene-prop-2-ynyl-amines analogues (2010), Biol. Pharm. Bull., 33, 725-728.
[Alcaro 2010] Alcaro, S.; Gaspar, A.; Ortuso, F.; Milhazes, N.; Orallo, F.; Uriarte, E.; Yanez, M.; Borges, F. Chromone-2- and -3-carboxylic acids inhibit differently monoamine oxidases A and B (2010), Bioorg. Med. Chem. Lett., 20, 2709-2712.
[Manley-King 2009] Manley-King, C.I.; TerreBlanche, G.; Castagnoli, N.; Bergh, J.J.; Petzer, J.P. Inhibition of monoamine oxidase B by N-methyl-2-phenylmaleimides (2009), Bioorg. Med. Chem., 17, 3104-3110.
[Goekhan-Kelekci 2009] Goekhan-Kelekci, N.; Simsek, O.O.; Ercan, A.; Yelekci, K.; Sahin, Z.S.; I?ik, S.; Ucar, G.; Bilgin, A.A. Synthesis and molecular modeling of some novel hexahydroindazole derivatives as potent monoamine oxidase inhibitors (2009), Bioorg. Med. Chem., 17, 6761-6772.
[Strydom 2010] Strydom, B.; Malan, S.F.; Castagnoli, N.; Bergh, J.J.; Petzer, J.P. Inhibition of monoamine oxidase by 8-benzyloxycaffeine analogues (2010), Bioorg. Med. Chem., 18, 1018-1028.
[Luehr 2010] Luehr, S.; Vilches-Herrera, M.; Fierro, A.; Ramsay, R.R.; Edmondson, D.E.; Reyes-Parada, M.; Cassels, B.K.; Iturriaga-Vasquez, P. 2-Arylthiomorpholine derivatives as potent and selective monoamine oxidase B inhibitors (2010), Bioorg. Med. Chem., 18, 1388-1395.
[Shi 2010] Shi, L.; Yang, Y.; Li, Z.L.; Zhu, Z.W.; Liu, C.H.; Zhu, H.L. Design of novel nicotinamides as potent and selective monoamine oxidase a inhibitors (2010), Bioorg. Med. Chem., 18, 1659-1664.
[Chimenti 2010a] Chimenti, F.; Secci, D.; Bolasco, A.; Chimenti, P.; Granese, A.; Carradori, S.; Maccioni, E.; Cardia, M.C.; Yanez, M.; Orallo, F.; Alcaro, S.; Ortuso, F.; Cirilli, R.; Ferretti, R.; Distinto, S.; Kirchmair, J.; Langer, T. Synthesis, semipreparative HPLC separation, biological evaluation, and 3D-QSAR of hydrazothiazole derivatives as human monoamine oxidase B inhibitors (2010), Bioorg. Med. Chem., 18, 5063-5070.
[Chimenti 2010b] Chimenti, F.; Bolasco, A.; Secci, D.; Chimenti, P.; Granese, A.; Carradori, S.; Yanez, M.; Orallo, F.; Ortuso, F.; Alcaro, S. Investigations on the 2-thiazolylhydrazyne scaffold: synthesis and molecular modeling of selective human monoamine oxidase inhibitors (2010), Bioorg. Med. Chem., 18, 5715-5723.
[Sugimoto 2010] Sugimoto, H.; Taguchi, Y.D.; Shibata, K.; Kinemuchi, H. Molecular characteristics of a single and novel form of carp (Cyprinus carpio) monoamine oxidase (2010), Comp. Biochem. Physiol. B, 155, 266-271.
[Yagodina 2009] Yagodina, O. Enzymological characteristic of monoamine oxidase from the visual ganglia of the Pacific squid Todarodes pacificus (2009), Dokl. Biochem. Biophys., 428, 284-287.
[Ke 2009] Ke, S.; Qian, X.; Liu, F.; Wang, N.; Yang, Q.; Li, Z. Novel 4H-1,3,4-oxadiazin-5(6H)-ones with hydrophobic and long alkyl chains: design, synthesis, and bioactive diversity on inhibition of monoamine oxidase, chitin biosynthesis and tumor cell (2009), Eur. J. Med. Chem., 44, 2113-2121.
[Maccioni 2010] Maccioni, E.; Alcaro, S.; Orallo, F.; Cardia, M.C.; Distinto, S.; Costa, G.; Yanez, M.; Sanna, M.L.; Vigo, S.; Meleddu, R.; Secci, D. Synthesis of new 3-aryl-4,5-dihydropyrazole-1-carbothioamide derivatives. An investigation on their ability to inhibit monoamine oxidase (2010), Eur. J. Med. Chem., 45, 4490-4498.
[Herraiz 2010] Herraiz, T.; Gonzalez, D.; Ancin-Azpilicueta, C.; Aran, V.J.; Guillen, H. beta-Carboline alkaloids in Peganum harmala and inhibition of human monoamine oxidase (MAO) (2010), Food Chem. Toxicol., 48, 839-845.
[BRENDA reference 712076] BRENDA reference 712076 
[Hu 2010] Hu, K.; Zhang, L.; Li, X.; Zhao, S. Rapid screening of monoamine oxidase B inhibitors in natural extracts by capillary electrophoresis after enzymatic reaction at capillary inlet (2010), J. Chromatogr. B, 878, 3156-3160.
[Goren 2010] Goren, T.; Adar, L.; Sasson, N.; Weiss, Y.M. Clinical pharmacology tyramine challenge study to determine the selectivity of the monoamine oxidase type B (MAO-B) inhibitor rasagiline (2010), J. Clin. Pharmacol., 50, 1420-1428.
[Chimenti 2009a] Chimenti, F.; Secci, D.; Bolasco, A.; Chimenti, P.; Bizzarri, B.; Granese, A.; Carradori, S.; Yanez, M.; Orallo, F.; Ortuso, F.; Alcaro, S. Synthesis, molecular modeling, and selective inhibitory activity against human monoamine oxidases of 3-carboxamido-7-substituted coumarins (2009), J. Med. Chem., 52, 1935-1942.
[Chimenti 2009b] Chimenti, F.; Fioravanti, R.; Bolasco, A.; Chimenti, P.; Secci, D.; Rossi, F.; Yanez, M.; Orallo, F.; Ortuso, F.; Alcaro, S. Chalcones: a valid scaffold for monoamine oxidases inhibitors (2009), J. Med. Chem., 52, 2818-2824.
[Pisani 2009] Pisani, L.; Muncipinto, G.; Miscioscia, T.F.; Nicolotti, O.; Leonetti, F.; Catto, M.; Caccia, C.; Salvati, P.; Soto-Otero, R.; Mendez-Alvarez, E.; Passeleu, C.; Carotti, A. Discovery of a novel class of potent coumarin monoamine oxidase B inhibitors: development and biopharmacological profiling of 7-[(3-chlorobenzyl)oxy]-4-[(methylamino)methyl]-2H-chromen-2-one methanesulfonate (NW-1772) as a highly potent, selective, revers (2009), J. Med. Chem., 52, 6685-6706.
[Dreiseitel 2009] Dreiseitel, A.; Korte, G.; Schreier, P.; Oehme, A.; Locher, S.; Domani, M.; Hajak, G.; Sand, P.G. Berry anthocyanins and their aglycons inhibit monoamine oxidases A and B (2009), Pharmacol. Res., 59, 306-311.
[Arslan 2010] Arslan, B.K.; Edmondson, D.E. Expression of zebrafish (Danio rerio) monoamine oxidase (MAO) in Pichia pastoris: purification and comparison with human MAO A and MAO B (2010), Protein Expr. Purif., 70, 290-297.
[Zhang 2012] Zhang, Y.; Livingstone, J.; Hirasawa, E. Purification and characterisation of monoamine oxidase from Avena sativa (2012), Acta Physiol. Plant., 34, 1411-1419.
[Wang 2011] Wang, J.; Edmondson, D.E. 2H kinetic isotope effects and pH dependence of catalysis as mechanistic probes of rat monoamine oxidase A: comparisons with the human enzyme (2011), Biochemistry, 50, 7710-7717.
[Cui 2013] Cui, Z.; Zhang, Y.; Inoue, H.; Yogo, S.; Hirasawa, E. Purification and molecular analysis of a monoamine oxidase isolated from Narcissus tazetta (2013), Biosci. Biotechnol. Biochem., 77, 1728-1733.
[Aldeco 2011] Aldeco, M.; Arslan, B.K.; Edmondson, D.E. Catalytic and inhibitor binding properties of zebrafish monoamine oxidase (zMAO): comparisons with human MAO A and MAO B (2011), Comp. Biochem. Physiol. B, 159, 78-83.
[Milczek 2011] Milczek, E.M.; Binda, C.; Rovida, S.; Mattevi, A.; Edmondson, D.E. The gating residues Ile199 and Tyr326 in human monoamine oxidase B function in substrate and inhibitor recognition (2011), FEBS J., 278, 4860-4869.
[Yagodina 2010] Yagodina, O.; Basova, I. Comparative enzymological study of catalytic properties of liver monoamine oxidases in frogs (2010), J. Evol. Biochem. Physiol., 46, 350-356.
[Basova 2011] Basova, I.; Yagodina, O. Catalytic characteristics of monoamine oxidase of whitefish Coregonus lavaretus ludoga (2011), J. Evol. Biochem. Physiol., 47, 321-327.
[Basova 2013a] Basova, I.; Yagodina, O. Reactivity of liver monoamine oxidase in the seal Phoca hispida ladogensis (2013), J. Evol. Biochem. Physiol., 49, 138-144.
[Yagodina 2013a] Yagodina, O.; Basova, I. Liver monoamine oxidase activity of the lamprey Lampetra fluviatilis. The substrate-inhibitor specificity (2013), J. Evol. Biochem. Physiol., 49, 53-58.
[Pisani 2013] Pisani, L.; Barletta, M.; Soto-Otero, R.; Nicolotti, O.; Mendez-Alvarez, E.; Catto, M.; Introcaso, A.; Stefanachi, A.; Cellamare, S.; Altomare, C.; Carotti, A. Discovery, biological evaluation, and structure-activity and -selectivity relationships of 6'-substituted (E)-2-(benzofuran-3(2H)-ylidene)-N-methylacetamides, a novel class of potent and selective monoamine oxidase inhibitors (2013), J. Med. Chem., 56, 2651-2664.
[Sergutina 2016] Sergutina, A.V.; Rakhmanova, V.I. Differences in monoamine oxidase activity in the brain of Wistar and August rats with high and low locomotor activity a cytochemical study (2016), Bull. Exp. Biol. Med., 161, 211-214 .
[Yagodina 2013b] Yagodina, O.; Basova, I. Comparative enzymologic study of catalytical properties of liver monoamine oxidases of sturgeon fish (2013), J. Evol. Biochem. Physiol., 49, 300-308 .
[Basova 2013b] Basova, I.; Yagodina, O. Enzymologic characteristics of monoamine oxidase from liver of the skipjack tuna Katsuwonus pelamis (2013), J. Evol. Biochem. Physiol., 49, 562-569 .
[Basova 2015] Basova, I.; Basova, N.; Yagodina, O. Catalytic properties of liver monoamine oxidase in the chum salmon Oncorhynchus keta (2015), J. Evol. Biochem. Physiol., 51, 370-377 .
[Ramesh 2014] Ramesh, H.; Woodley, J. Process characterization of a monoamine oxidase (2014), J. Mol. Catal. B, 106, 124-131 .
[Rios-Solis 2015] Rios-Solis, L.; Mothia, B.; Yi, S.; Zhou, Y.; Micheletti, M.; Lye, G. High throughput screening of monoamine oxidase (MAO-N-D5) substrate selectivity and rapid kinetic model generation (2015), J. Mol. Catal. B, 120, 100-110 .
[Chaudhuri 2013] Chaudhuri, A.D.; Yelamanchili, S.V.; Fox, H.S. MicroRNA-142 reduces monoamine oxidase A expression and activity in neuronal cells by downregulating SIRT1 (2013), PLoS ONE, 8, e79579 .